Source: MetaCyc pathway diagram

Processes:
1. H+ + prephenate <=> H2O + keto-phenylpyruvate + CO2
   catalysed by: PheC; PheA (inhibited by chorismate, α-oxo-1-carboxy-5,6-dihydrothiopyranpropanoate S-oxide, tetranitromethane, trans-aconitate, cis-aconitate, N-ethylmaleimide, phe, 5,5'-dithio-bis-2-nitrobenzoate, α-oxo-1-carboxy-4-tetrahydrothiopyranpropanoate S-oxide); PheA (needs or is activated by leu, met) (inhibited by phe, trp)
2. tyr + keto-phenylpyruvate => 4-hydroxyphenylpyruvate + phe
   catalysed by: aromatic amino acid transaminase

This is the pathway L-phenylalanine biosynthesis III (cytosolic, plants)

Identifier: PWY-7432
